Ortholog: zinc finger and BTB domain-containing protein 48
KEGG ortholog K10519
Symbol: ZBTB48, HKR3

## Functional classification
  KEGG Orthology (KO) > Brite Hierarchies > Protein families: genetic information processing > Transcription factors
  KEGG Orthology (KO) > Brite Hierarchies > Protein families: genetic information processing > Ubiquitin system
  Transcription factors > Eukaryotic type > Zinc finger > Cys2His2 BTB-ZF factors
  Ubiquitin system > Ubiquitin ligases (E3) > Multi subunit type E3 > Cul3 complex > Adoptor and target recognizing subunit (BTB)

## Genes in model organisms
  Homo sapiens (human): ZBTB48
  Mus musculus (house mouse): Zbtb48
  Rattus norvegicus (rat): Zbtb48
  Danio rerio (zebrafish): zbtb48

## References
  Sugawara M et al. A factor that regulates the class II major histocompatibility complex gene DPA is a member of a subfamily of zinc finger proteins that includes a Drosophila developmental control protein. Mol Cell Biol 14:8438-50 (1994) PMID:7969177
